TRA2B: innate immunity interactions
Curated in InnateDB. Organism: Homo sapiens.

- EED interacts with TRA2B (physical association). anti bait coimmunoprecipitation, epithelial cell, prostate gland, PMID 24457600; affinity chromatography technology, PMID 24457600
- Phosphorylation of TRA2B by SRPK2 (phosphorylation reaction; SRPK2 as enzyme, TRA2B as enzyme target). protein kinase assay, PMID 23602568
- Phosphorylation of TRA2B by SRPK1 (phosphorylation reaction; SRPK1 as enzyme, TRA2B as enzyme target). protein kinase assay, PMID 23602568